iEC1364_W: Valine, leucine, and isoleucine metabolism
Organism: Escherichia coli W
16 reactions and 15 genes.
The model file names no subsystems; reactions are grouped by the subsystem or pathway that their identifiers have in BiGG, VMH, KEGG or MetaCyc, so a group may be only a fragment of its pathway.

reaction | equation | compartment | EC | gene rule | PMID
DHAD1: Dihydroxy-acid dehydratase (2,3-dihydroxy-3-methylbutanoate) | (R)-2,3-Dihydroxy-3-methylbutanoate => 3-Methyl-2-oxobutanoate + H2O | cytosol | 4.2.1.9 | ilvD [ECW_m4070] | -
IPPS: 2-isopropylmalate synthase | 3-Methyl-2-oxobutanoate + Acetyl-CoA + H2O => 3-Carboxy-3-hydroxy-4-methylpentanoate + CoA + H+ | cytosol | 2.3.3.13 | leuA [ECW_m0074] | -
IPPMIb: 2-isopropylmalate hydratase | 2-Isopropylmaleate + H2O <=> 3-Carboxy-3-hydroxy-4-methylpentanoate | cytosol | 4.2.1.33 | leuD [ECW_m0071] and leuC [ECW_m0072] | -
VALTA: Valine transaminase | 2-Oxoglutarate + L-Valine <=> 3-Methyl-2-oxobutanoate + L-Glutamate | cytosol | 2.6.1.42, 2.6.1.6 | ilvE [ECW_m4069] | -
VPAMTr_copy1: Valine-pyruvate aminotransferase | 3-Methyl-2-oxobutanoate + L-Alanine <=> Pyruvate + L-Valine | cytosol | 2.6.1.66 | avtA [ECW_m3846] | -
ACHBS: 2-aceto-2-hydroxybutanoate synthase | 2-Oxobutanoate + H+ + Pyruvate => (S)-2-Aceto-2-hydroxybutanoate + CO2 | cytosol | 2.2.1.6 | (ilvN [ECW_m3968] and ilvB [ECW_m3969]) or (ilvI [ECW_m0077] and ilvH [ECW_m0078]) | -
KARA2: Ketol-acid reductoisomerase (2-Acetolactate) | (S)-2-Aceto-2-hydroxybutanoate + H+ + NADPH <=> (R)-2,3-Dihydroxy-3-methylpentanoate + NADP+ | cytosol | 1.1.1.86 | ilvC [ECW_m4073] | -
DHAD2: Dihydroxy-acid dehydratase (2,3-dihydroxy-3-methylpentanoate) | (R)-2,3-Dihydroxy-3-methylpentanoate => (S)-3-Methyl-2-oxopentanoate + H2O | cytosol | 4.2.1.9 | ilvD [ECW_m4070] | -
ILETA: Isoleucine transaminase | 2-Oxoglutarate + L-Isoleucine <=> (S)-3-Methyl-2-oxopentanoate + L-Glutamate | cytosol | 2.6.1.42 | ilvE [ECW_m4069] | -
LEUTAi: Leucine transaminase (irreversible) | 4-Methyl-2-oxopentanoate + L-Glutamate => 2-Oxoglutarate + L-Leucine | cytosol | 2.6.1.42, 2.6.1.6, 2.6.1.67 | ilvE [ECW_m4069] or tyrB [ECW_m4419] | -
ACLS: Acetolactate synthase | H+ + 2 Pyruvate => (S)-2-Acetolactate + CO2 | cytosol | 2.2.1.6 | (ilvN [ECW_m3968] and ilvB [ECW_m3969]) or (ilvI [ECW_m0077] and ilvH [ECW_m0078]) | -
KARA1: Ketol-acid reductoisomerase (2,3-dihydroxy-3-methylbutanoate) | (R)-2,3-Dihydroxy-3-methylbutanoate + NADP+ <=> (S)-2-Acetolactate + H+ + NADPH | cytosol | 1.1.1.86, 1.1.1.383 | ilvC [ECW_m4073] | -
IPMD: 3-isopropylmalate dehydrogenase | 3-Carboxy-2-hydroxy-4-methylpentanoate + NAD+ => 3-Carboxy-4-methyl-2-oxopentanoate + H+ + NADH | cytosol | 1.1.1.85 | leuB [ECW_m0073] | -
OMCDC: 2-Oxo-4-methyl-3-carboxypentanoate decarboxylation | 3-Carboxy-4-methyl-2-oxopentanoate + H+ => 4-Methyl-2-oxopentanoate + CO2 | cytosol | 1.1.1.85 | none (spontaneous) | -
IPPMIa: 3-isopropylmalate dehydratase | 3-Carboxy-2-hydroxy-4-methylpentanoate <=> 2-Isopropylmaleate + H2O | cytosol | 4.2.1.33 | leuD [ECW_m0071] and leuC [ECW_m0072] | -
THRD_L: L-threonine deaminase | L-Threonine => 2-Oxobutanoate + Ammonium | cytosol | 4.3.1.19 | tdcB [ECW_m3386] or ilvA [ECW_m4071] | -

Genes: ilvN, ilvB, ilvI, ilvH, ilvD, leuB, leuD, leuC, leuA, ilvC, ilvE, tyrB, tdcB, ilvA, avtA